Extracellular matrix organization pathway genes in COPD disease network module
Integration of Molecular Interactome and Targeted Interaction Analysis to Identify a COPD Disease Network Module. Amitabh Sharma, et al. Sci Rep. 2018;8:14439. PMC6160419, F5

(A) Extracellular matrix organization pathway genes in COPD disease network module. (B) Connection of COPD disease network module genes in the hypoxia pathway: helps to connect FAM13A to the hypoxia pathway through CTGF gene.

Candidate Homo sapiens genes, from OCR of the figure and alias matching: ELN, FAM13A, ADAMTS4, LOX, FBN2, NID2, ENG, LTBP3, DPT, FBN1, IHH, VASN, CTSG, STC2, FBLN1, MMP7, BMP2, LUM, MMP1, MFAP2, SOD3, CHRNB2, CHRNA4, CAT, SPINK5, BGN, ELANE, MMP11, CHRNA7, EFEMP2, COPD, MMP9, PRSS1, MMP12
